PTEN (Homo sapiens): relations recorded in HumanCyc
These relations were computed from reaction records, so a cited paper may support only one of the underlying steps.

PTEN catalyses a step that follows the step catalysed by PIP4K2A [PMID 2538472, 8681945, 9211928, 9367159, 9593664, 9660759 and 7 more].
PTEN catalyses a step that precedes the step catalysed by GALNT1 [PMID 7592619, 8690719, 9256433]; GALNT10 [PMID 9256433]; GALNT11 [PMID 9256433]; GALNT12 [PMID 9256433]; GALNT13 [PMID 9256433]; GALNT14 [PMID 9256433]; GALNT15 [PMID 9256433]; GALNT16 [PMID 9256433]; GALNT17 [PMID 9256433]; GALNT18 [PMID 9256433]; GALNT2 [PMID 9256433]; GALNT3 [PMID 9256433]; GALNT4 [PMID 9256433]; GALNT5 [PMID 9256433]; GALNT6 [PMID 9256433]; GALNT7 [PMID 9256433]; GALNT8 [PMID 9256433]; GALNT9 [PMID 9256433]; GALNTL6 [PMID 9256433]; OC90 [PMID 9593664]; OGT [PMID 2137449, 9256433]; PIGA [PMID 9593664]; PIGC [PMID 9593664]; PIGH [PMID 9593664]; PIGP [PMID 9593664].
PTEN catalyses a step that precedes the step catalysed by PIGQ [PMID 9593664]; PIGY [PMID 9593664]; PLA2G1B [PMID 9593664]; SELENOO [PMID 9187108, 9256433, 30270044]; TPST1 [PMID 9187108, 9256433, 9501187]; TPST2 [PMID 9187108, 9256433].